MNXR132114: trans-1,2-dihydrobenzene-1,2-diol dehydrogenase

Reaction: H(+) (MNXM1) + 3-deoxyglucosone (MNXM734880) + NADPH (MNXM738702) = NADP(+) (MNXM5) + 3-deoxyfructose (MNXM734879)
Mass and charge balanced.
Compounds:
- H(+) (MNXM1; mnx:PROTON), H, charge 1, SMILES [H+]
- 3-deoxyglucosone (MNXM734880; chebi:60777), C6H10O5, charge 0, SMILES O=CC(=O)C[C@H](O)[C@H](O)CO
- NADPH (MNXM738702; chebi:57783), C21H26N7O17P3, charge -4, SMILES NC(=O)C1=CN([C@@H]2O[C@H](COP(=O)([O-])OP(=O)([O-])OC[C@H]3O[C@@H](N4C=NC5=C4N=CN=C5N)[C@H](OP(=O)([O-])[O-])[C@@H]3O)[C@@H](O)[C@H]2O)C=CC1
- NADP(+) (MNXM5; chebi:58349), C21H25N7O17P3, charge -3, SMILES NC(=O)C1=CC=C[N+]([C@@H]2O[C@H](COP(=O)([O-])OP(=O)([O-])OC[C@H]3O[C@@H](N4C=NC5=C4N=CN=C5N)[C@H](OP(=O)([O-])[O-])[C@@H]3O)[C@@H](O)[C@H]2O)=C1
- 3-deoxyfructose (MNXM734879; chebi:142685), C6H12O5, charge 0, SMILES O=C(CO)C[C@H](O)[C@H](O)CO
EC numbers: 1.3.1.20 (trans-1,2-dihydrobenzene-1,2-diol dehydrogenase)

The same reaction in each source database:
- Rhea 58668: 3-deoxyfructose + NADP(+) = 3-deoxyglucosone + NADPH + H(+)
- SABIO-RK 13535: H+ + NADPH + 3-Deoxyglucosone = NADP+ + 3-Deoxy-D-glucosone
